periodate-oxidized adenosine 5'-triphosphate
organism not stated, Comparative Toxicogenomics Database, MeSH C004282

Interactions in context:
- periodate-oxidized adenosine 5'-triphosphate binds to and results in decreased activity of P2RX7 protein (PMID 17728465)
